Pathway figure: Suggested BIA biosynthetic pathway in sacred lotus
Paper: Benzylisoquinoline Alkaloids Biosynthesis in Sacred Lotus. Ivette M. Menéndez-Perdomo, et al. Molecules. 2018 Nov;23(11):2899. PMC6278464, Figure 5

Caption: Suggested BIA biosynthetic pathway in sacred lotus. The scheme shows norcoclaurine as the common precursor and N-methylcoclaurine as the branch point intermediate in the formation of aporphine and bisbenzylisoquinoline alkaloids. Tailoring reactions, such as O- and N-methylations, hydroxylation, oxidation, C-C and C-O coupling (and a possible dehydration represented by the dashed arrow) yield the diverse BIAs reported in Nelumbo nucifera. Note that other 1-benzylisoquinolines derived from norcoclaurine could be used in the formation of aporphine and bisbenzylisoquinoline alkaloids, as this representation is merely one of many possible routes (e.g., major BIAs in sacred lotus such as nuciferine and neferine are not represented). Stereochemistry has been omitted for simplicity. Abbreviations: 6OMT, norcoclaurine 6-O-methyltransferase; CNMT, coclaurine N-methyltransferase; CYP719A, cytochrome P450 monooxygenase 719A, CYP80A, cytochrome P450 monooxygenase 80A; CYP80G: cytochrome P450 monooxygenase 80G; NCS, norcoclaurine synthase.
